A KEGG ortholog group

[Functional classification]
KEGG Orthology (KO) > Brite Hierarchies > Protein families: signaling and cellular processes > Domain-containing proteins not elsewhere classified
Domain-containing proteins not elsewhere classified > Phox homology (PX) domain-containing proteins > Sorting nexins

This ortholog is sorting nexin-13.
KEGG ortholog K17925
Symbol: SNX13

[Genes in model organisms]
Homo sapiens (human): SNX13
Mus musculus (house mouse): Snx13
Caenorhabditis elegans (nematode): snx-13
Arabidopsis thaliana (thale cress): AT1G15240, AT2G15900
Rattus norvegicus (rat): Snx13
Danio rerio (zebrafish): snx13
Oryza sativa japonica (Japanese rice): 4339743, 4349840

[Cross-references]
COG: COG5391
TC: 3.A.34.1.1

[References]
Zheng B et al. RGS-PX1, a GAP for GalphaS and sorting nexin in vesicular trafficking. Science 294:1939-42 (2001) doi:10.1126/science.1064757
